iMsOB3b (BioModels BIOMD0000001081): Reactions with no subsystem (part 5 of 5)
Organism: an unnamed organism
823 reactions and 583 genes.

reaction | equation | compartment | EC | gene rule | PMID
fatty acyl CoA synthetase  n 6 0 | ATP + CoA + hexanoate ⇌ AMP + hexanoyl_CoA + diphosphate | cytoplasm | - | CQW49_RS01840 | -
acyl CoA thioesterase II  n 6 0 | H2O + hexanoyl_CoA → CoA + H + hexanoate | cytoplasm | - | CQW49_RS00725 or CQW49_RS04880 or CQW49_01990 | -
acyl CoA dehydrogenase  n 6 0 | FAD + hexanoyl_CoA ⇌ FADH2 + trans hex 2 enoyl CoA | cytoplasm | 1.3.99.3 | CQW49_RS15525 or CQW49_RS03075 or CQW49_RS11885 | -
enoyl CoA isomerase  n 6 0 | trans hex 2 enoyl CoA ⇌ cis hex 3 enoyl CoA | cytoplasm | - | CQW49_RS15530 and CQW49_RS15535 | -
enoyl CoA hydratase  n 6 0 | H2O + trans hex 2 enoyl CoA ⇌ 3S 3 hydroxyhexanoyl CoA | cytoplasm | 4.2.1.17, 4.2.1.74 | CQW49_RS15530 and CQW49_RS15535 | -
3 hydroxyacyl CoA dehydrogenase  n 6 0 | 3S 3 hydroxyhexanoyl CoA + NAD ⇌ 3 oxohexanoyl CoA + H + NADH | cytoplasm | 1.1.1.211, 1.1.1.35 | CQW49_RS15530 and CQW49_RS15535 | -
3 hydroxyacyl CoA epimerase  n 6 0 | 3S 3 hydroxyhexanoyl CoA ⇌ 3R 3 hydroxyhexanoyl CoA | cytoplasm | - | CQW49_RS15530 and CQW49_RS15535 | -
acyl CoA thioesterase II  n h6 0 | 3R 3 hydroxyhexanoyl CoA + H2O → 3R 3 hydroxyhexanoate + CoA + H | cytoplasm | - | CQW49_RS00725 or CQW49_RS04880 or CQW49_01990 | -
fatty acyl CoA synthetase  n 8 0 | ATP + CoA + octanoate ⇌ AMP + octanoyl_CoA + diphosphate | cytoplasm | 6.2.1.3 | CQW49_RS01840 | -
acyl CoA thioesterase II  n 8 0 | H2O + octanoyl_CoA → CoA + H + octanoate | cytoplasm | - | CQW49_RS00725 or CQW49_RS04880 or CQW49_01990 | -
acyl CoA dehydrogenase  n 8 0 | FAD + octanoyl_CoA ⇌ FADH2 + trans oct 2 enoyl CoA | cytoplasm | 1.3.3.6, 1.3.8.7, 1.3.8.8 | CQW49_RS15525 or CQW49_RS03075 or CQW49_RS11885 | -
enoyl CoA isomerase  n 8 0 | trans oct 2 enoyl CoA ⇌ cis oct 3 enoyl CoA | cytoplasm | - | CQW49_RS15530 and CQW49_RS15535 | -
enoyl CoA hydratase  n 8 0 | H2O + trans oct 2 enoyl CoA ⇌ 3S 3 hydroxyoctanoyl CoA | cytoplasm | 4.2.1.17, 4.2.1.74 | CQW49_RS15530 and CQW49_RS15535 | -
3 hydroxyacyl CoA dehydrogenase  n 8 0 | 3S 3 hydroxyoctanoyl CoA + NAD ⇌ 3 oxooctanoyl CoA + H + NADH | cytoplasm | 1.1.1.211, 1.1.1.35 | CQW49_RS15530 and CQW49_RS15535 | -
3 hydroxyacyl CoA epimerase  n 8 0 | 3S 3 hydroxyoctanoyl CoA ⇌ 3R 3 hydroxyoctanoyl CoA | cytoplasm | - | CQW49_RS15530 and CQW49_RS15535 | -
acyl CoA thioesterase II  n h8 0 | 3R 3 hydroxyoctanoyl CoA + H2O → 3R 3 hydroxyoctanoate + CoA + H | cytoplasm | - | CQW49_RS00725 or CQW49_RS04880 or CQW49_01990 | -
fatty acyl CoA synthetase  n 12 0 | ATP + CoA + dodecanoate ⇌ AMP + dodecanoyl_CoA + diphosphate | cytoplasm | - | CQW49_RS01840 | -
acyl CoA thioesterase II  n 12 0 | dodecanoyl_CoA + H2O → CoA + dodecanoate + H | cytoplasm | 3.1.2.2 | CQW49_RS00725 or CQW49_RS04880 or CQW49_01990 | -
acyl CoA dehydrogenase  n 12 0 | dodecanoyl_CoA + FAD ⇌ trans dodec 2 enoyl CoA + FADH2 | cytoplasm | 1.3.3.6, 1.3.8.7, 1.3.8.8 | CQW49_RS15525 or CQW49_RS03075 or CQW49_RS11885 | -
enoyl CoA isomerase  n 12 0 | trans dodec 2 enoyl CoA ⇌ cis dodec 3 enoyl CoA | cytoplasm | - | CQW49_RS15530 and CQW49_RS15535 | -
enoyl CoA hydratase  n 12 0 | trans dodec 2 enoyl CoA + H2O ⇌ 3S 3 hydroxydodecanoyl CoA | cytoplasm | 4.2.1.17, 4.2.1.74 | CQW49_RS15530 and CQW49_RS15535 | -
3 hydroxyacyl CoA dehydrogenase  n 12 0 | 3S 3 hydroxydodecanoyl CoA + NAD ⇌ 3 oxododecanoyl CoA + H + NADH | cytoplasm | 1.1.1.211, 1.1.1.35 | CQW49_RS15530 and CQW49_RS15535 | -
3 hydroxyacyl CoA epimerase  n 12 0 | 3S 3 hydroxydodecanoyl CoA ⇌ 3R 3 hydroxydodecanoyl CoA | cytoplasm | - | CQW49_RS15530 and CQW49_RS15535 | -
acyl CoA thioesterase II  n h12 0 | 3R 3 hydroxydodecanoyl CoA + H2O → 3R 3 hydroxydodecanoate + CoA + H | cytoplasm | - | CQW49_RS00725 or CQW49_RS04880 or CQW49_01990 | -
fatty acyl CoA synthetase  n 10 0 | ATP + CoA + decanoate ⇌ AMP + decanoyl_CoA + diphosphate | cytoplasm | - | CQW49_RS01840 | -
acyl CoA dehydrogenase  n 10 0 | decanoyl_CoA + FAD ⇌ trans dec 2 enoyl CoA + FADH2 | cytoplasm | 1.3.99.3 | CQW49_RS15525 or CQW49_RS03075 or CQW49_RS11885 | -
enoyl CoA isomerase  n 10 0 | trans dec 2 enoyl CoA ⇌ cis dec 2 enoyl CoA | cytoplasm | - | CQW49_RS15530 and CQW49_RS15535 | -
enoyl CoA hydratase  n 10 0 | trans dec 2 enoyl CoA + H2O ⇌ 3S 3 hydroxydecanoyl CoA | cytoplasm | 4.2.1.17, 4.2.1.74 | CQW49_RS15530 and CQW49_RS15535 | -
3 hydroxyacyl CoA dehydrogenase  n 10 0 | 3S 3 hydroxydecanoyl CoA + NAD ⇌ 3 oxodecanoyl CoA + H + NADH | cytoplasm | 1.1.1.211, 1.1.1.35 | CQW49_RS15530 and CQW49_RS15535 | -
3 hydroxyacyl CoA epimerase  n 10 0 | 3S 3 hydroxydecanoyl CoA ⇌ 3R 3 hydroxydecanoyl CoA | cytoplasm | - | CQW49_RS15530 and CQW49_RS15535 | -
acyl CoA thioesterase II  n h10 0 | 3R 3 hydroxydecanoyl CoA + H2O → 3R 3 hydroxydecanoate + CoA + H | cytoplasm | - | CQW49_RS00725 or CQW49_RS04880 or CQW49_01990 | -
acyl CoA thioesterase II  n 10 0 | decanoyl_CoA + H2O → CoA + decanoate + H | cytoplasm | 3.1.2.2 | CQW49_RS00725 or CQW49_RS04880 or CQW49_01990 | -
fatty acyl CoA synthetase  n 14 0 | ATP + CoA + tetradecanoate ⇌ AMP + diphosphate + tetradecanoyl_CoA | cytoplasm | - | CQW49_RS01840 | -
acyl CoA thioesterase II  n 14 0 | H2O + tetradecanoyl_CoA → CoA + H + tetradecanoate | cytoplasm | 3.1.2.2 | CQW49_RS00725 or CQW49_RS04880 or CQW49_01990 | -
acyl CoA dehydrogenase  n 14 0 | FAD + tetradecanoyl_CoA ⇌ FADH2 + trans tetradec 2 enoyl CoA | cytoplasm | 1.3.3.6, 1.3.8.7, 1.3.8.8 | CQW49_RS15525 or CQW49_RS03075 or CQW49_RS11885 | -
enoyl CoA isomerase  n 14 0 | trans tetradec 2 enoyl CoA ⇌ cis tetradec 3 enoyl CoA | cytoplasm | - | CQW49_RS15530 and CQW49_RS15535 | -
enoyl CoA hydratase  n 14 0 | H2O + trans tetradec 2 enoyl CoA ⇌ 3S 3 hydroxytetradecanoyl CoA | cytoplasm | 4.2.1.17, 4.2.1.74 | CQW49_RS15530 and CQW49_RS15535 | -
3 hydroxyacyl CoA dehydrogenase  n 14 0 | 3S 3 hydroxytetradecanoyl CoA + NAD ⇌ 3 oxotetradecanoyl CoA + H + NADH | cytoplasm | 1.1.1.211, 1.1.1.35 | CQW49_RS15530 and CQW49_RS15535 | -
3 hydroxyacyl CoA epimerase  n 14 0 | 3S 3 hydroxytetradecanoyl CoA ⇌ 3R 3 hydroxytetradecanoyl CoA | cytoplasm | - | CQW49_RS15530 and CQW49_RS15535 | -
acyl CoA thioesterase II  n h14 0 | 3R 3 hydroxytetradecanoyl CoA + H2O → 3R 3 hydroxytetradecanoate + CoA + H | cytoplasm | - | CQW49_RS00725 or CQW49_RS04880 or CQW49_01990 | -
precorrin 8X methylmutase | H + precorrin_8x ⇌ hydrogenobyrinate | cytoplasm | 5.4.99.61 | CQW49_RS09610 | -
uroporphyrinogen decarboxylase | 4 H + uroporphyrinogen_III → 4 CO2 + coproporphyrinogen_III | cytoplasm | 4.1.1.37 | CQW49_RS12820 | -
coproporphyrinogen III oxidase | coproporphyrinogen_III + O2 → 2 CO2 + 2 H2O + 4 H + Protoporphyrinogen_IX | cytoplasm | 1.3.3.3 | META1_0498 | -
phosphoserine phosphatase | H2O + 3 phospho L serine → phosphate + L_serine | cytoplasm | 3.1.3.3 | CQW49_RS18640 | -
adenylosuccinate synthetase | L_aspartate + GTP + IMP → adenylo_succinate + GDP + 2 H + phosphate | cytoplasm | 6.3.4.4 | CQW49_RS06980 | -
5  nucleotidase  IMP | H2O + IMP ⇌ inosine + phosphate | cytoplasm | 3.1.3.5, 3.1.3.99 | CQW49_RS02195 | -
Nucleoside-diphosphate kinase (ATP:dUDP) | ATP + dUDP ⇌ ADP + dUTP | cytoplasm | 2.7.4.6 | MCA2886 | -
deoxynucleoside triphosphate pyrophosphohydrolase  dCTP | dCTP + H2O → dCMP + H + diphosphate | cytoplasm | 3.6.1.12, 3.6.1.65, 3.6.1.9 | CQW49_RS11150 | -
CDP kinase | ATP + CDP → ADP + CTP | cytoplasm | 2.7.4.6 | META1_1990 | -
phytoene dehydrogenase 1  extracellular | O2 + phytoene + reduced electron acceptor → 2 H2O + oxidized electron acceptor + phytofluene | extracellular | - | CQW49_RS08245 | -
phytoene dehydrogenase 2  extracellular | O2 + phytofluene + reduced electron acceptor → 2 H2O + oxidized electron acceptor + zeta_carotene | extracellular | - | CQW49_RS08245 | -
zeta carotene desaturase 1  extracullular | O2 + reduced electron acceptor + zeta_carotene → 2 H2O + neurosporene + oxidized electron acceptor | extracellular | - | CQW49_RS08245 | -
zeta carotene desaturase 2  extracellular | neurosporene + O2 + reduced electron acceptor → 2 H2O + oxidized electron acceptor + trans_lycopene | extracellular | - | CQW49_RS08245 | -
adenylate kinase | AMP + ATP → 2 ADP | cytoplasm | 2.7.4.3 | CQW49_RS10415 | -
GDP L fucose synthase | GDP 4 dehydro 6 deoxy D mannose + H + NADPH → GDP_fucose + NADP | cytoplasm | 1.1.1.271 | CQW49_RS14250 | -
exopolyphosphatase | H2O + polyphosphate → H + phosphate | cytoplasm | - | CQW49_RS09450 | -
ATP maintenance requirement | ATP + H2O → ADP + H + phosphate | cytoplasm | 3.6.1.15, 3.6.1.3, 3.6.1.5 | SP0001 | -
lysophospholipase C2  n 16 1 | 2 hexadec 9 enoyl sn glycero 3 phosphocholine + H2O → sn glycero 3 phosphocholine + H + 9_hexadecenoate | cytoplasm | - | CQW49_RS20410 | -
sn Glycero 3 phosphocholine glycerophosphohydrolase | sn glycero 3 phosphocholine + H2O → choline + sn glycerol 3 phosphate + H | cytoplasm | 3.1.4.2, 3.1.4.46 | CQW49_RS04180 | -
Choline dehydrogenase | choline + NAD → Betaine aldehyde + H + NADH | cytoplasm | 1.1.1, 1.1.1.1 | b0311 | -
pyridoxamine 5  phosphate oxidase | H2O + O2 + pyridoxamine 5 phosphate → H2O2 + NH3 + pyridoxal 5 phosphate | cytoplasm | - | CQW49_RS11565 | -
lysophospholipase C2  n 18 1 | 2 octadec 9 enoyl sn glycero 3 phosphocholine + H2O → sn glycero 3 phosphocholine + H + 9_octadecenoate | cytoplasm | - | CQW49_RS20410 | -
lysophospholipase C2  n 18 0 | 2 octadecanoyl sn glycero 3 phosphocholine + H2O → sn glycero 3 phosphocholine + H + octadecanoate | cytoplasm | - | CQW49_RS20410 | -
NH3 dependent NAD    synthetase | AMP + H + NAD + diphosphate → ATP + nicotinate adenine dinucleotide + NH3 | cytoplasm | 6.3.1.5, 6.3.5.1 | CQW49_RS00090 | -
L Ala D L Glu epimerase | L Ala D Glu ⇌ L Ala L Glu | cytoplasm | - | CQW49_RS03155 | -
2 desacetyl 2 hydroxyethyl bacteriochlorophyllide a dehydrogenase | 2 desacetyl 2 hydroxyethyl bacteriochlorophyllidea → bacteriochlorophyllidea + 2 H | cytoplasm | - | CQW49_RS22265 | -
3 hydroxybutyryl CoA dehydrogenase | S 3 hydroxybutanoyl CoA + NADP → acetoacetyl_CoA + H + NADPH | cytoplasm | - | CQW49_RS20310 | -
GTP cyclohydrolase II | GTP + 3 H2O → 2 5 diamino 6 ribosylamino 4 3H pyrimidinone 5 phosphate + formate + 3 H + diphosphate | cytoplasm | 3.5.4.25 | CQW49_RS18150 | -
diaminohydroxyphosphoribosylaminopyrimidine deaminase | 2 5 diamino 6 ribosylamino 4 3H pyrimidinone 5 phosphate + H2O + H → 5 amino 6 5 phosphoribosylamino uracil + NH3 | cytoplasm | 3.5.4.26 | CQW49_RS19575 | -
5 amino 6  5 phosphoribosylamino uracil reductase | 5 amino 6 5 phosphoribosylamino uracil + H + NADPH → 5 amino 6 ribitylamino 2 4 1H 3H pyrimidinedione 5 phosphate + NADP | cytoplasm | 1.1.1.193 | CQW49_RS19575 | -
pyrimidine phosphatase | 5 amino 6 ribitylamino 2 4 1H 3H pyrimidinedione 5 phosphate + H2O → 5 amino 6 ribitylamino 2 4 1H 3H pyrimidinedione + phosphate | cytoplasm | 3.1.3.-, 3.1.3.104 | - | -
cdp glucose 4 6 dehydratase | CDP_glucose ⇌ CDP 4 dehydro 6 deoxy D glucose + H2O | cytoplasm | - | CQW49_RS16765 | -
glycerol 2 phosphatase | glycerol 2 phosphate + H2O → glycerol + phosphate | cytoplasm | 3.1.3.19 | CQW49_RS01160 | -
glycerol kinase | ATP + glycerol → ADP + sn glycerol 3 phosphate + H | cytoplasm | - | CQW49_RS12360 | -
5 keto D gluconate 5 reductase  inferred from physiology | 5 dehydro D gluconate + H + NADPH ⇌ D_gluconate + NADP | cytoplasm | 1.1.1, 1.1.1.69 | - | -
catalase | ethanol + H2O2 → acetaldehyde + 2 H2O | cytoplasm | - | CQW49_RS09855 | -
acetyldehyde dehydrogenase | acetaldehyde + H2O + NADP → acetate + 2 H + NADPH | cytoplasm | 1.2.1.-, 1.2.1.4, 1.2.1.5 | CQW49_RS11455 | -
lysophospholipase E1  n 18 1 | 1 octadec 9 enoyl sn glycero 3 phosphoethanolamine + H2O → sn glycero 3 phosphoethanolamine + H + 9_octadecenoate | cytoplasm | - | CQW49_RS20410 | -
sn Glycero 3 phosphoethanolamine glycerophosphohydrolase | sn glycero 3 phosphoethanolamine + H2O → ethanolamine + sn glycerol 3 phosphate + H | cytoplasm | 3.1.4.2, 3.1.4.46 | CQW49_RS04180 | -
enoyl CoA isomerase  n 16 1 | trans 2 cis 9 hexadecenoyl CoA ⇌ cis 3 cis 9 hexadecenoyl CoA | cytoplasm | - | CQW49_RS15530 and CQW49_RS15535 | -
NAD kinase | ATP + NAD → ADP + H + NADP | cytoplasm | 2.7.1.23 | CQW49_RS09075 | -
lysophospholipase E1  n 16 0 | 1 hexadecanoyl sn glycero 3 phosphoethanolamine + H2O → sn glycero 3 phosphoethanolamine + H + hexadecanoate | cytoplasm | - | CQW49_RS20410 | -
lysophospholipase E1  n 16 1 | 1 hexadec 9 enoyl sn glycero 3 phosphoethanolamine + H2O → sn glycero 3 phosphoethanolamine + H + 9_hexadecenoate | cytoplasm | - | CQW49_RS20410 | -
enoyl CoA isomerase  n 18 1 | trans 2 cis 11 octadecenoyl CoA ⇌ cis 3 cis 11 octadecenoyl CoA | cytoplasm | - | CQW49_RS15530 and CQW49_RS15535 | -
aspartate 1 decarboxylase | L_aspartate + H → b_alanine + CO2 | cytoplasm | 4.1.1.11, 4.1.1.15 | - | -
3 mercaptopyruvate sulfurtransferase | cyanide + 3_mercaptopyruvate → H + pyruvate + thiocyanate | cytoplasm | 2.8.1.2 | CQW49_RS20755 | -
anhydro N acetylmuramoyl L alanine amidase | GlcNAc 1 6 anhMurNAc L Ala gamma D Glu DAP D Ala + H2O → GlcNAc 1 6 anhMurNAc + L Ala gamma D Glu DAP D Ala | cytoplasm | - | CQW49_RS11810 | -
succinate semialdehyde dehydrogenase | H2O + NADP + succinate_semialdehyde → 2 H + NADPH + succinate | cytoplasm | - | CQW49_RS06115 | -
inorganic pyrophosphatase | H2O + diphosphate → H + 2 phosphate | cytoplasm | 3.6.1.1 | CQW49_RS04305 | -
cobalamin adenosyltransferase | ATP + cob I alamin + H → coenzyme_B12 + triphosphate | cytoplasm | 2.5.1.17 | CQW49_RS17910 | -
L aspartate oxidase | L_aspartate + O2 → H2O2 + H + a_iminosuccinate | cytoplasm | 1.4.3.16 | CQW49_RS10335 | -
2 3 dihydro 3 oxo anthranilate condensation  hypothetical | 2 2 3 dihydro 3 oxo anthranilate ⇌ CO2 + 7 H + O2 + phenazine 1 carboxylate | cytoplasm | - | - | -
lysophospholipase C2  n 16 0 | 2 hexadecanoyl sn glycero 3 phosphocholine + H2O → sn glycero 3 phosphocholine + H + hexadecanoate | cytoplasm | - | CQW49_RS20410 | -
dihydromethanopterin reductase | 7 8 dihydromethanopterin + H + NADPH → tetrahydromethanopterin + NADP | cytoplasm | - | META1_4312 | -
H4MPT dependent formaldehyde activating | formaldehyde + tetrahydromethanopterin → H2O + 5 10 methylenetetrahydromethanopterin | cytoplasm | - | CQW49_RS13515 | -
methylenetetrahydromethanopterin dehydrogenase 1 | 5 10 methylenetetrahydromethanopterin + NADP → 5 10 methenyltetrahydromethanopterin + NADPH | cytoplasm | - | CQW49_RS13885 or CQW49_RS12245 | -
methenyltetrahydrometanopterin cyclohydrolase | H2O + 5 10 methenyltetrahydromethanopterin ⇌ 5_formyltetrahydromethanopterin + H | cytoplasm | - | CQW49_RS13530 | -
formylmethanofuran H4MPT formyltransferase | 5_formyltetrahydromethanopterin + methanofuran → formylmethanofuran + tetrahydromethanopterin + H | cytoplasm | - | CQW49_RS03845 | -
formyl MFS hydrolysis | formylmethanofuran + H2O → formate + methanofuran | cytoplasm | - | CQW49_RS03835 and CQW49_RS03840 and CQW49_RS03850 | -
methylenetetrahydromethanopterin dehydrogenase 2 | 5 10 methylenetetrahydromethanopterin + NAD → 5 10 methenyltetrahydromethanopterin + NADH | cytoplasm | - | CQW49_RS13885 or CQW49_RS12245 | -
inositol monophosphatase | H2O + D myo inositol 3 monophosphate → myo_inositol + phosphate | cytoplasm | 3.1.3.25 | CQW49_RS01160 | -
lysophospholipase C1  n 16 0 | 1 hexadecanoyl sn glycero 3 phosphocholine + H2O → sn glycero 3 phosphocholine + H + hexadecanoate | cytoplasm | - | CQW49_RS20410 | -
phosphoserine phosphatase  D | H2O + O phospho D serine → phosphate + D_serine | cytoplasm | 3.1.3.3 | CQW49_RS18640 | -
mannose 1 phosphate guanylyltransferase | GTP + H + D mannose 1 phosphate ⇌ GDP_mannose + diphosphate | cytoplasm | 2.7.7.13 | CQW49_RS21175 | -
GDP mannose 4 6 dehydratase | GDP_mannose → GDP 4 dehydro 6 deoxy D mannose + H2O | cytoplasm | 4.2.1.47 | - | -
aspartokinase | L_aspartate + ATP → L aspartyl 4 phosphate + ADP | cytoplasm | 2.7.2.4 | CQW49_RS02245 | -
aspartate semialdehyde dehydrogenase | L aspartyl 4 phosphate + H + NADPH ⇌ L aspartate 4 semialdehyde + NADP + phosphate | cytoplasm | 1.2.1.11 | CQW49_RS17825 | -
homoserine dehydrogenase | L aspartate 4 semialdehyde + H + NADPH → L_homoserine + NADP | cytoplasm | - | CQW49_RS20830 | -
homoserine kinase | ATP + L_homoserine → ADP + H + O phospho L homoserine | cytoplasm | 2.7.1.39 | CQW49_RS17575 | -
threonine synthase | H2O + O phospho L homoserine → phosphate + L_threonine | cytoplasm | 4.2.3.1 | CQW49_RS10025 | -
threonine deaminase | L_threonine → 2_oxobutanoate + NH3 | cytoplasm | 4.3.1.19 | META1_3241 | -
threonine tRNA synthetase | ATP + L_threonine + tRNA Thr → AMP + diphosphate + L threonyl tRNA Thr | cytoplasm | 6.1.1.3 | CQW49_RS16010 | -
L threonine kinase | ATP + L_threonine → ADP + H + L threonine O 3 phosphate | cytoplasm | - | - | -
L threonine O 3 phosphate decarboxylase | H + L threonine O 3 phosphate → R 1 amino 2 propanol O 2 phosphate + CO2 | cytoplasm | - | CQW49_RS02460 | -
L threonine aldolase | L_threonine → acetaldehyde + glycine | cytoplasm | 4.1.2.48, 4.1.2.5 | META1_3334 | -
glutathione reductase | glutathione_disulfide + H + NADPH → 2 glutathione + NADP | cytoplasm | 1.8.1.7 | CQW49_RS14285 | -
propionyl CoA synthetase | ATP + CoA + propanoate → AMP + propionyl_CoA + diphosphate | cytoplasm | 6.2.1.17 | CQW49_RS13870 | -
UDP kinase | ATP + UDP → ADP + UTP | cytoplasm | 2.7.4.6 | META1_1990 | -
glucose 1 phosphate uridylyltransferase | D glucose 1 phosphate + H + UTP → diphosphate + UDP_glucose | cytoplasm | - | CQW49_RS16640 | -
UDP glucose 6 dehydrogenase | H2O + 2 NAD + UDP_glucose ⇌ 3 H + 2 NADH + UDP_glucuronate | cytoplasm | - | CQW49_RS11755 | -
UDP glucuronate 5  epimerase | UDP_glucuronate ⇌ UDP L iduronate | cytoplasm | - | CQW49_RS09710 | -
UDP-glucuronate C-4'' decarboxylase | NAD + UDP_glucuronate → CO2 + NADH + UDP-4-keto-pyranose | cytoplasm | 1.1.1.305 | MCA1165 | -
UDP glucose 4 epimerase | UDP_glucose ⇌ UDP_galactose | cytoplasm | 5.1.3.2 | CQW49_RS16635 | -
ceramide glucosyltransferase | ceramide + UDP_glucose ⇌ D glucosyl ceramide + H + UDP | cytoplasm | - | CQW49_RS09040 | -
cellulose synthase | UDP_glucose → 0.1 1 4 beta D glucosyl 10u + UDP | cytoplasm | - | META1_0940 or META1_0898 or META1_1167 | -
nucleoside triphosphate pyrophosphohydrolase  UTP | H2O + UTP → H + diphosphate + UMP | cytoplasm | 3.6.1.8, 3.6.1.9 | CQW49_RS01620 or CQW49_18780 | -
GDP kinase | ATP + GDP → ADP + GTP | cytoplasm | 2.7.4.6 | META1_1990 | -
dienelactone hydrolase  trans | H2O + trans_dienelactone → 2_maleylacetate + H | cytoplasm | - | CQW49_RS13790 | -
dienelactone hydrolase  cis | cis_dienelactone + H2O → 2_maleylacetate + H | cytoplasm | - | CQW49_RS13790 | -
carboxymethylenebutenolidase | 2 chloro cis dienelactone + H2O → 2_chloromaleylacetate + H | cytoplasm | - | CQW49_RS13790 | -
enoyl CoA isomerase  n 14 1 | trans 2 cis 7 tetradecenoyl CoA ⇌ cis 3 cis 7 tetradecenoyl CoA | cytoplasm | - | CQW49_RS15530 and CQW49_RS15535 | -
lysophospholipase C1  n 18 0 | 1 octadecanoyl sn glycero 3 phosphocholine + H2O → sn glycero 3 phosphocholine + H + octadecanoate | cytoplasm | - | CQW49_RS20410 | -
lysophospholipase C1  n 18 1 | 1 octadec 9 enoyl sn glycero 3 phosphocholine + H2O → sn glycero 3 phosphocholine + H + 9_octadecenoate | cytoplasm | - | CQW49_RS20410 | -
acetylornithine deacetylase | N acetyl L ornithine + H2O → acetate + L_ornithine | cytoplasm | 3.5.1.14, 3.5.1.16 | CQW49_RS03005 | -
enoyl CoA isomerase  n 12 1 | trans 2 cis 5 dodecenoyl CoA ⇌ cis 3 cis 5 dodecenoyl CoA | cytoplasm | - | CQW49_RS15530 and CQW49_RS15535 | -
aspartate tRNA synthetase | L_aspartate + ATP + tRNA Asp → AMP + L aspartyl tRNA Asp + diphosphate | cytoplasm | 6.1.1.12, 6.1.1.23 | CQW49_RS19850 | -
nicotinamidase | H2O + nicotinamide → nicotinate + NH3 | cytoplasm | - | CQW49_RS12080 | -
superoxide dismutase | 2 H + 2 superoxide → H2O2 + O2 | cytoplasm | 1.15.1.1 | CQW49_RS01285 | -
glycine oxidase 3 | H2O + O2 + sarcosine → glyoxylate + H2O2 + methylamine | cytoplasm | - | CQW49_RS14305 | -
glycine oxidase 4 | N_ethylglycine + H2O + O2 → ethylamine + glyoxylate + H2O2 | cytoplasm | - | CQW49_RS14305 | -
lysophospholipase C1  n 16 1 | 1 hexadec 9 enoyl sn glycero 3 phosphocholine + H2O → sn glycero 3 phosphocholine + H + 9_hexadecenoate | cytoplasm | - | CQW49_RS20410 | -
cystathionine beta lyase | L_cystathionine + H2O → L_homocysteine + NH3 + pyruvate | cytoplasm | 4.4.1.8 | CQW49_RS00185 | -
cob I alamin adenosyltransferase | ATP + cobinamide + H → adenosylcobinamide + triphosphate | cytoplasm | 2.5.1.17 | CQW49_RS17910 or CQW49_RS06580 | -
phosphoglycolate phosphatase | 2_phosphoglycolate + H2O → glycolate + phosphate | cytoplasm | 3.1.3.18 | CQW49_RS14255 | -
shikimate kinase | ATP + shikimate → ADP + H + shikimate 3 phosphate | cytoplasm | - | CQW49_RS06785 | -
nitrate reductase assimilatory | H + NADPH + NO3 → H2O + NADP + NO2 | cytoplasm | - | MCA0590 or CQW49_17890 | - Closed in the default model.
lysophospholipase E1  n 18 0 | 1 octadecanoyl sn glycero 3 phosphoethanolamine + H2O → sn glycero 3 phosphoethanolamine + H + octadecanoate | cytoplasm | 3.1.1.5 | CQW49_RS20410 | -
lysophospholipase E2  n 18 1 | 2 octadec 9 enoyl sn glycero 3 phosphoethanolamine + H2O → sn glycero 3 phosphoethanolamine + H + 9_octadecenoate | cytoplasm | - | CQW49_RS20410 | -
dihydropteridine reductase | 5 6 7 8 tetrahydropteridine + NADP ⇌ 6 7 dihydropteridine + H + NADPH | cytoplasm | - | MCA1200 | -
lysophospholipase E2  n 16 0 | 2 hexadecanoyl sn glycero 3 phosphoethanolamine + H2O → sn glycero 3 phosphoethanolamine + H + hexadecanoate | cytoplasm | 3.1.1.5 | CQW49_RS20410 | -
lysophospholipase E2  n 16 1 | 2 hexadec 9 enoyl sn glycero 3 phosphoethanolamine + H2O → sn glycero 3 phosphoethanolamine + H + 9_hexadecenoate | cytoplasm | - | CQW49_RS20410 | -
NADPH oxidoreductase  OYE | H + NADPH + O2 → H2O2 + NADP | cytoplasm | 1.6.3.1 | CQW49_RS02420 | -
flavin destructase | FMNH2 + O2 → 2 dimethylbenzimidazole + D erythrose 4 phosphate + H2O | cytoplasm | - | - | -
cyclohexadienyl dehydrogenase | L_arogenate + NAD → CO2 + NADH + L_tyrosine | cytoplasm | - | CQW49_RS08855 | -
3 8 divinyl protochlorophyllide 8 vinyl reductase | divinyl_protochlorophyllidea + H + NADPH → monovinyl_protochlorophyllidea + NADP | cytoplasm | - | - | -
nigerose hydrolase | H2O + nigerose ⇌ 2 D_glucose | cytoplasm | - | CQW49_RS10675 | -
nucleoside triphosphate pyrophosphohydrolase  ATP | ATP + H2O → AMP + H + diphosphate | cytoplasm | 3.6.1.8, 3.6.1.9 | CQW49_RS01620 or CQW49_RS11150 | -
creatininase | creatinine + H2O ⇌ creatine | cytoplasm | - | CQW49_RS06545 | -
N formylglutamate amidohydrolase | N formyl L glutamate + H2O → formate + L_glutamate + 2 H | cytoplasm | 3.5.1.68 | CQW49_RS00950 | -
molybderin biosynthesis protein | GTP + H2O → 2 H + diphosphate + precursor_Z | cytoplasm | - | CQW49_RS12195 and META1_0772 | -
nondiscriminating aspartate tRNA synthetase | L_aspartate + ATP + tRNA Asn → AMP + L aspartyl tRNA Asn + diphosphate | cytoplasm | - | CQW49_RS19850 | -
nucleoside triphosphate pyrophosphohydrolase  GTP | GTP + H2O → GMP + H + diphosphate | cytoplasm | 3.6.1.-, 3.6.1.8, 3.6.1.9 | CQW49_RS01620 or CQW49_RS11150 | -
Aldehyde dehydrogenase  formaldehyde  NAD | formaldehyde + H2O + NAD → formate + 2 H + NADH | cytoplasm | 1.2.1.46 | WP_003614776_1 | - Closed in the default model.
soluble ammonia monooxygenase | NADH + NH3 + O2 → H2O + hydroxylamine + NAD | cytoplasm | - | MCA1194 and MCA1195 and MCA1198 and MCA1196 and MCA1200 and MCA1202 and MCA1205 | -
Hydroxylamine reductase | 2 H + hydroxylamine + NADH → H2O + NAD + NH3 | cytoplasm | 1.7.1.10, 1.7.99.1 | CQW49_14985 | -
soluble Methane Monooxygenase | methane + H + NADH + O2 → H2O + methanol + NAD | cytoplasm | - | MCA1194 and MCA1195 and MCA1198 and MCA1196 and MCA1200 and MCA1202 and MCA1205 | -
1,6-anhydrous-N-Acetylmuramate kinase | 1,6-anhydrous-N-Acetylmuramate + ATP + H2O → N-acetylmuramate 6-phosphate + ADP + H | cytoplasm | - | b1640 | -
N-acetylmuramate 6-phosphate hydrolase | N-acetylmuramate 6-phosphate + H2O → N acetyl D glucosamine 6 phosphate + D-Lactate | cytoplasm | 4.2.1.126 | b2428 | -
N acetylglucosamine 6 phosphate deacetylase | N acetyl D glucosamine 6 phosphate + H2O → acetate + D glucosamine 6 phosphate | cytoplasm | 3.5.1.25 | CQW49_RS17255 | -
UDP-N-acetyl-D-mannosamine oxidoreductase | H2O + 2 NAD + UDP-N-acetyl-D-mannosamine → 3 H + 2 NADH + UDP-N-acetyl-D-mannosaminouronate | cytoplasm | 1.1.1.336 | b3787 | -
Nucleoside diphosphate kinase  ATPIDP | ATP + IDP ⇌ ADP + ITP(3-) | cytoplasm | 2.7.4.6 | MCA2886 | -
Nucleoside-diphosphate kinase (ATP dIDP) | ATP + dIDP ⇌ ADP + dITP | cytoplasm | 2.7.4.6 | MCA2886 | -
Malonic semialdehyde reductase | H + Malonate semialdehyde + NADPH → 3-Hydroxypropanoate + NADP | cytoplasm | 1.1.1.-, 1.1.1.298 | b1008 or b1539 | -
5 formethyltetrahydrofolate cyclo ligase | 5-Formyltetrahydrofolate + ATP → ADP + 5 10 methenyltetrahydrofolate + phosphate | cytoplasm | 6.3.3.2 | MCA2773 | -
4-hydroxy-2-oxopentanoate aldolase | 4-Hydroxy-2-oxopentanoate → acetaldehyde + pyruvate | cytoplasm | 4.1.2, 4.1.2.n4, 4.1.3.39 | WP_003610560_1 | -
7-cyano-7-carbaguanine synthase | ADP + H2O + H + phosphate + 7-cyano-7-deazaguanine → ATP + 7-deaza-7-carboxyguanine + NH3 | cytoplasm | 6.3.4.20 | MCA1233 | -
D-Amino acid dehydrogenase | D-Alanine + FAD + H2O → FADH2 + NH3 + pyruvate | cytoplasm | 1.4.99.1 | MCA2715 | -
Hydroxymethylglutaryl-CoA lyase | Hydroxymethylglutaryl CoA → acetoacetate + acetyl_CoA | cytoplasm | 4.1.3.4 | WP_003609154_1 | -
Hexokinase (D-fructose:ATP) | ATP + D-Fructose → ADP + D fructose 6 phosphate + H | cytoplasm | 2.7.1.1, 2.7.1.4 | b0394 | -
Squalene mutase (cyclizing) | squalene → hop-22(29)-ene | cytoplasm | 5.4.99.17 | MCA0812 | -
Squalene mutase (cyclizing) | H2O + squalene → hopan-22-ol | cytoplasm | 4.2.1.129 | MCA0812 | -
Oxalate decarboxylase | H + oxalate → CO2 + formate | cytoplasm | 4.1.1.2 | WP_003609485_1 | -
Urease | H2O + 2 H + Urea CH4N2O → CO2 + 2 NH3 | cytoplasm | 3.5.1.5 | WP_003612704_1 and WP_003612706_1 and WP_003612707_1 | -
SUF Cysteine desulfuration | L-cysteine zwitterion + SufSE sulfur acceptor complex → L-alanine zwitterion + SufSE with bound sulfur | cytoplasm | - | b1679 and MCA0989 | -
2-methylcitrate dehydratase | 2-Methylcitrate → Cis-2-Methylaconitate + H2O | cytoplasm | 4.2.1.79 | b0334 | -
Polyphosphate kinase | ATP + diphosphate → ADP + triphosphate | cytoplasm | - | CQW49_02850 | -